ModelSEED biochemistry: EC 1.5.99

51 reactions.

O2 + 2 trans-4-Hydroxy-L-proline => 2 H2O + 2 H+ + 2 3-Hydroxy-L-1-pyrroline-5-carboxylate
  hydroxyproline oxidase, rxn19918; EC 1.5.99.-; MetaCyc HYDROXYPRODEHYDROG-RXN
H+ + 5,10-Methylene-H4SPT + Oxidized-Factor-F420 <=> methenyl-tetrahydrosarcinapterin + Reduced-Factor-F420
  MTDMBARK-RXN.c, rxn20214; EC 1.5.99.-; MetaCyc MTDMBARK-RXN
H2O + 6-Hydroxypseudooxynicotine + Acceptor <=> 2,6-Dihydroxypseudooxynicotine + Donor-H2
  R162-RXN.c, rxn20670; EC 1.5.99.-, 1.5.99.14; MetaCyc R162-RXN; not balanced as written (CPDFORMERROR)
Adenine + FADH2 + 3-Methylbut-2-enal => H2O + FAD + N6-Dimethylallyladenine
  RXN-4621.c, rxn23963; EC 1.5.99.-, 1.5.99.12; MetaCyc RXN-4621
Adenine + FADH2 + 3-Methylbut-2-enal => H2O + FAD + N6-Dimethylallyladenine
  RXN-4621.r, rxn23964; EC 1.5.99.-, 1.5.99.12; MetaCyc RXN-4621; obsolete duplicate of rxn23963, rxn23965, rxn30844
Adenine + FADH2 + 3-Methylbut-2-enal => H2O + FAD + N6-Dimethylallyladenine
  RXN-4621.v, rxn23965; EC 1.5.99.-, 1.5.99.12; MetaCyc RXN-4621; obsolete duplicate of rxn23963, rxn23964, rxn30844
Adenine + FADH2 + 3-Methylbut-2-enal => H2O + FAD + N6-Dimethylallyladenine
  RXN-4621, rxn30844; EC 1.5.99.-, 1.5.99.12; MetaCyc RXN-4621; obsolete duplicate of rxn23963, rxn23964, rxn23965
H2O + FAD + Dimethylglycine <=> Formaldehyde + Sarcosine + FADH2
  dimethylglycine dehydrogenase, rxn12739; EC 1.5.99.2
H+ + delta1-Piperideine-6-L-carboxylate + FADH2 => FAD + L-Pipecolate
  L-Pipecolate:(acceptor) 1,6-oxidoreductase, rxn01581; EC 1.5.99.3; KEGG R02205
L-Pipecolate + A <=> delta1-Piperideine-6-L-carboxylate + AH2
  L-Pipecolate:(acceptor) 1,6-oxidoreductase, rxn06127; EC 1.5.99.3; KEGG R02206; not balanced as written (MI:H:-3/N:-1/R:-1|CI:-1)
L-Pipecolate + Acceptor <=> H+ + delta1-Piperideine-6-L-carboxylate + Donor-H2
  L-pipecolate dehydrogenase, rxn20014; EC 1.5.99.3; MetaCyc L-PIPECOLATE-DEHYDROGENASE-RXN; also called L-pipecolate:(acceptor) 1,6-oxidoreductase; L-pipecolate:acceptor 1,6-oxidoreductase; not balanced as written (CPDFORMERROR)
H2O + A + (R,S)-Nicotine <=> (S)-6-Hydroxynicotine + AH2
  Nicotine:(acceptor) 6-oxidoreductase (hydroxylating), rxn06265; EC 1.5.99.4; KEGG R02860; not balanced as written (MI:H:-2/N:-1/R:-1)
H2O + A + (R,S)-Nicotine <=> (R)-6-Hydroxynicotine + AH2
  R07946, rxn07736; EC 1.5.99.4; KEGG R07946; not balanced as written (MI:H:-2/N:-1/R:-1)
H2O + Nicotine + A <=> (S)-6-Hydroxynicotine + AH2
  Nicotine:(acceptor) 6-oxidoreductase (hydroxylating), rxn15374; EC 1.5.99.4; KEGG R02860; not balanced as written (MI:H:-2/N:-1/R:-1)
H2O + A + (R)-Nicotine <=> (S)-6-Hydroxynicotine + AH2
  Nicotine:(acceptor) 6-oxidoreductase (hydroxylating), rxn15375; EC 1.5.99.4; KEGG R02860; not balanced as written (MI:H:-2/N:-1/R:-1)
H2O + Nicotine + A <=> (R)-6-Hydroxynicotine + AH2
  R07946, rxn15708; EC 1.5.99.4; KEGG R07946; not balanced as written (MI:H:-2/N:-1/R:-1)
H2O + A + (R)-Nicotine <=> (R)-6-Hydroxynicotine + AH2
  R07946, rxn15709; EC 1.5.99.4; KEGG R07946; not balanced as written (MI:H:-2/N:-1/R:-1)
H2O + Nicotine + Acceptor <=> (S)-6-Hydroxynicotine + Donor-H2
  nicotine dehydrogenase, rxn20276; EC 1.5.99.4; MetaCyc NICOTINE-DEHYDROGENASE-RXN; also called D-nicotine oxidase; L-nicotine oxidase; nicotine oxidase; nicotine:(acceptor) 6-oxidoreductase (hydroxylating); not balanced as written (CPDFORMERROR)
H2O + (R)-Nicotine + Acceptor <=> (R)-6-Hydroxynicotine + Donor-H2
  Nicotine dehydrogenase, rxn20669; EC 1.5.99.4; MetaCyc R161-RXN; not balanced as written (CPDFORMERROR)
H2O + N-Methyl-L-glutamate + A <=> L-Glutamate + Formaldehyde + AH2
  N-methyl-L-glutamate:acceptor oxidoreductase (demethylating), rxn05869; EC 1.5.99.5; KEGG R00609; also called N-Methyl-L-glutamate:(acceptor) oxidoreductase (demethylating); not balanced as written (MI:H:-2/N:-1/R:-1)
H2O + N-Methyl-L-glutamate + Acceptor <=> L-Glutamate + Formaldehyde + Donor-H2
  N-methyl-L-glutamate:acceptor oxidoreductase (demethylating), rxn20200; EC 1.5.99.5; MetaCyc METHYLGUTAMATE-DEHYDROGENASE-RXN; also called N-methyl-L-glutamate:(acceptor) oxidoreductase (demethylating); N-methylglutamate dehydrogenase; methylglutamate dehydrogenase; not balanced as written (CPDFORMERROR)
H2O + N-Methyl-L-glutamate + Acceptor <=> L-Glutamate + Formaldehyde + Donor-H2
  N-methyl-L-glutamate:acceptor oxidoreductase (demethylating), rxn20201; EC 1.5.99.5; MetaCyc METHYLGUTAMATE-DEHYDROGENASE-RXN; also called N-methyl-L-glutamate:(acceptor) oxidoreductase (demethylating); N-methylglutamate dehydrogenase; methylglutamate dehydrogenase; not balanced as written (CPDFORMERROR); obsolete duplicate of rxn20200
H2O + Spermidine + A <=> 4-Aminobutanal + 1,3-Propanediamine + AH2
  Spermidine:(acceptor) oxidoreductase, rxn06061; EC 1.5.99.6; KEGG R01915; not balanced as written (MI:H:-2/N:-1/R:-1)
H2O + Spermidine + Acceptor <=> 4-Aminobutanal + 1,3-Propanediamine + Donor-H2
  spermidine:acceptor oxidoreductase, rxn27209; EC 1.5.99.6; MetaCyc SPERMIDINE-DEHYDROGENASE-RXN; also called spermidine dehydrogenase; spermidine:(acceptor) oxidoreductase; not balanced as written (CPDFORMERROR)
L-Proline + A <=> 1-Pyrroline-5-carboxylate + AH2
  L-proline:(acceptor) oxidoreductase, rxn05947; EC 1.5.99.8; KEGG R01253; not balanced as written (MI:H:-3/N:-1/R:-1|CI:-1)
trans-4-Hydroxy-L-proline + A <=> 3-Hydroxy-L-1-pyrroline-5-carboxylate + AH2
  CHLREDRAFT_146649 proline oxidase  [SP:A8HM76_CHLRE], rxn06358; EC 1.5.99.8; also called CHLREDRAFT_146649 proline oxidase [SP:A8HM76_CHLRE]; trans-4-Hydroxy-L-proline:(acceptor) oxidoreductase; not balanced as written (MI:H:-3/N:-1/R:-1|CI:-1)
H+ + FADH2 + 1-Pyrroline-5-carboxylate => FAD + L-Proline
  Proline dehydrogenase, rxn09188; EC 1.5.99.8; KEGG R10507; MetaCyc RXN-21556; BiGG PRO1z, PROD2; Rhea 26124, 26125, 26126, 26127; also called L-proline:(FAD) oxidoreductase; Prolinedehydrogenase
L-Proline + Acceptor <=> H+ + 1-Pyrroline-5-carboxylate + Donor-H2
  proline dehydrogenase, rxn24693; EC 1.5.99.8; MetaCyc RXN-821; also called L-proline dehydrogenase; L-proline:(acceptor) oxidoreductase; L-proline:acceptor oxidoreductase; not balanced as written (CPDFORMERROR)
L-Proline + Acceptor <=> H+ + 1-Pyrroline-5-carboxylate + Donor-H2
  proline dehydrogenase, rxn24694; EC 1.5.99.8; MetaCyc RXN-821; also called L-proline dehydrogenase; L-proline:(acceptor) oxidoreductase; L-proline:acceptor oxidoreductase; not balanced as written (CPDFORMERROR); obsolete duplicate of rxn24693
H+ + FADH2 + 1-Pyrroline-5-carboxylate => FAD + L-Proline
  Proline dehydrogenase, rxn32048; EC 1.5.99.8; KEGG R10507; MetaCyc RXN-21556; BiGG PRO1z, PROD2; Rhea 26124, 26125, 26126, 26127; also called L-proline:(FAD) oxidoreductase; Prolinedehydrogenase; obsolete duplicate of rxn09188
O2 + 2 4-hydroxyproline <=> 2 H2O + 2 H+ + 2 3-Hydroxy-L-1-pyrroline-5-carboxylate
  Proline dehydrogenase, rxn33333; EC 1.5.99.8
H2O + N6-Dimethylallyladenine + A <=> Adenine + 3-Methylbut-2-enal + AH2
  N6-dimethylallyladenine:(acceptor) oxidoreductase, rxn06952; EC 1.5.99.12; KEGG R05708; not balanced as written (MI:H:-2/N:-1/R:-1)
H2O + N6-Dimethylallyladenine + Acceptor <=> Adenine + 3-Methylbut-2-enal + Donor-H2
  N6-dimethylallyladenine:acceptor oxidoreductase, rxn17254; EC 1.5.99.12; MetaCyc 1.5.99.12-RXN; also called 6-N-dimethylallyladenine:acceptor oxidoreductase; CKX; N6-dimethylallyladenine:(acceptor) oxidoreductase; OsCKX2; not balanced as written (CPDFORMERROR)
Adenosine + FADH2 + 3-Methylbut-2-enal => H2O + FAD + Isopentenyl adenosine
  RXN-4641.c, rxn23966; EC 1.5.99.12; MetaCyc RXN-4641
Adenine + FADH2 + 3-methyl-4-trans-hydroxy-2-butenal => H2O + FAD + Zeatin
  RXN-4661.c, rxn23967; EC 1.5.99.12; MetaCyc RXN-4661
Adenine + FADH2 + 3-methyl-4-trans-hydroxy-2-butenal => H2O + FAD + Zeatin
  RXN-4661.r, rxn23968; EC 1.5.99.12; MetaCyc RXN-4661; obsolete duplicate of rxn23967, rxn23969, rxn30846
Adenine + FADH2 + 3-methyl-4-trans-hydroxy-2-butenal => H2O + FAD + Zeatin
  RXN-4661.v, rxn23969; EC 1.5.99.12; MetaCyc RXN-4661; obsolete duplicate of rxn23967, rxn23968, rxn30846
Adenine + FADH2 + 3-methyl-4-cis-hydroxy-2-butenal => H2O + FAD + cis-Zeatin
  RXN-4662.c, rxn23970; EC 1.5.99.12; MetaCyc RXN-4662
Adenosine + FADH2 + 3-methyl-4-trans-hydroxy-2-butenal => H2O + FAD + trans-Zeatin riboside
  RXN-4681.c, rxn23971; EC 1.5.99.12; MetaCyc RXN-4681
Adenine + FADH2 + 3-methyl-4-trans-hydroxy-2-butenal => H2O + FAD + Zeatin
  RXN-4661, rxn30846; EC 1.5.99.12; MetaCyc RXN-4661; obsolete duplicate of rxn23967, rxn23968, rxn23969
Adenine + FADH2 + 3-methyl-4-cis-hydroxy-2-butenal => H2O + FAD + cis-Zeatin
  RXN-4662, rxn30847; EC 1.5.99.12; MetaCyc RXN-4662; obsolete duplicate of rxn23970
Adenosine + FADH2 + 3-methyl-4-trans-hydroxy-2-butenal => H2O + FAD + trans-Zeatin riboside
  RXN-4681, rxn30848; EC 1.5.99.12; MetaCyc RXN-4681; obsolete duplicate of rxn23971, rxn32422, rxn32451
Adenosine + FADH2 + 3-Methylbut-2-enal => H2O + FAD + Isopentenyl adenosine
  RXN-4641, rxn31889; EC 1.5.99.12; MetaCyc RXN-4641; obsolete duplicate of rxn23966, rxn31890
Adenosine + FADH2 + 3-Methylbut-2-enal => H2O + FAD + Isopentenyl adenosine
  RXN-4641, rxn31890; EC 1.5.99.12; MetaCyc RXN-4641; obsolete duplicate of rxn23966, rxn31889
Adenosine + FADH2 + 3-methyl-4-trans-hydroxy-2-butenal => H2O + FAD + trans-Zeatin riboside
  RXN-4681, rxn32422; EC 1.5.99.12; MetaCyc RXN-4681; obsolete duplicate of rxn23971, rxn30848, rxn32451
Adenosine + FADH2 + 3-methyl-4-trans-hydroxy-2-butenal => H2O + FAD + trans-Zeatin riboside
  RXN-4681, rxn32451; EC 1.5.99.12; MetaCyc RXN-4681; obsolete duplicate of rxn23971, rxn30848, rxn32422
D-Proline + A <=> 1-Pyrroline-2-carboxylate + AH2
  D-proline:acceptor oxidoreductase, rxn16338; EC 1.5.99.13; KEGG R09496; not balanced as written (MI:H:-3/N:-1/R:-1|CI:-1)
D-Proline + Acceptor <=> H+ + 1-Pyrroline-2-carboxylate + Donor-H2
  D-Pro dehydrogenase, rxn21469; EC 1.5.99.13; MetaCyc RXN-11185; also called D-Pro DH; D-proline dehydrogenase; D-proline:acceptor oxidoreductase; dye-linked D-proline dehydrogenase; not balanced as written (CPDFORMERROR)
D-Proline + Acceptor <=> H+ + 1-Pyrroline-2-carboxylate + Donor-H2
  D-Pro dehydrogenase, rxn21470; EC 1.5.99.13; MetaCyc RXN-11185; also called D-Pro DH; D-proline dehydrogenase; D-proline:acceptor oxidoreductase; dye-linked D-proline dehydrogenase; not balanced as written (CPDFORMERROR); obsolete duplicate of rxn21469
H2O + 6-Hydroxypseudooxynicotine + A <=> AH2 + 2,6-Dihydroxypseudooxynicotine
  6-hydroxypseudooxynicotinemonooxygenase, rxn39814; EC 1.5.99.14; KEGG R07514; not balanced as written (MI:H:-2/N:-1/R:-1)
H4MPT + Acceptor <=> 7,8-Dihydromethanopterin + Donor-H2
  unnamed reaction, rxn40752; EC 1.5.99.15; MetaCyc RXN-15555; not balanced as written (CPDFORMERROR)